Transferred to 2.7.11.31
EC 2.7.11.27
Class: Transferases > Transferring phosphorus-containing groups > Protein-serine/threonine kinases

Comment:
Transferred entry: [acetyl-CoA carboxylase] kinase. Now classified under EC 2.7.11.31, 5-AMP-activated protein kinase.

History:
EC 2.7.11.27 created 1990 as EC 2.7.1.128 (EC 2.7.1.111 created 1984, incorporated 1992), transferred 2005 to EC 2.7.11.27, deleted 2022
